Organism: Blochmanniella pennsylvanica (strain BPEN)

Sub-pathway: hydrogen sulfide from sulfite (NADPH route)
Step 1 of 1: Sulfite reductase [NADPH] hemoprotein beta-component, gene cysI (BPEN_164), UniProt Q493N3, EC 1.8.1.2
  hydrogen sulfide + 3 NADP(+) + 3 H2O = sulfite + 3 NADPH + 4 H(+) [RHEA:13801]
  Cofactors: siroheme, [4Fe-4S] cluster
  Evidence for the pathway: by sequence model

Pathway: hydrogen sulfide biosynthesis (sulfur metabolism) in Blochmanniella pennsylvanica (strain BPEN).
